RHEA:73987: (2E,6E)-farnesyl diphosphate + H2O = discoidol + diphosphate

Participants:
- (2E,6E)-farnesyl diphosphate [2-trans,6-trans-farnesyl diphosphate(3−)]: CHEBI:175763; formula C15H25O7P2, charge -3; SMILES CC(C)=CCC/C(C)=C/CC/C(C)=C/COP(=O)([O-])OP(=O)([O-])[O-]
- H2O [water]: CHEBI:15377; formula H2O, charge 0; SMILES O
- discoidol: CHEBI:192996; formula C15H26O, charge 0; SMILES C[C@H]1CCCC2=CCC(C(C)(C)O)C[C@]21C
- diphosphate [diphosphate(3−)]: CHEBI:33019; formula HO7P2, charge -3; SMILES O=P([O-])([O-])OP(=O)([O-])O
Reaction SMILES (left to right): CC(C)=CCC/C(C)=C/CC/C(C)=C/COP(=O)([O-])OP(=O)([O-])[O-].[H]O[H]>>C[C@H]1CCCC2=CCC(C(C)(C)O)C[C@]21C.O=P([O-])([O-])OP(=O)([O-])O
Status: approved, chemically balanced.

Enzymes curated in Swiss-Prot (1 proteins, 1 organisms):
- Dictyostelium discoideum (Social amoeba): tps8, Terpene synthase 8 (Q54BE5; physiological direction left-to-right; experimental; PMID:31063135)

Literature: PMID:31063135
